NALP12 inflammasome signaling pathway
KEGG network element N01569, Homo sapiens
Type: Reference

[Definition]
(NLRP12+PYCARD) -> CASP1 -> (IL1B,IL18)

[Steps]
1. (NLRP12+PYCARD) activates CASP1.
2. CASP1 activates (IL1B,IL18).

[Genes]
  NLRP12; NLR family pyrin domain containing 12 (GeneID 91662)
  PYCARD; PYD and CARD domain containing (GeneID 29108)
  CASP1; caspase 1 (GeneID 834)
  IL1B; interleukin 1 beta (GeneID 3553)
  IL18; interleukin 18 (GeneID 3606)

[Network maps]
  NLR signaling (nt06521)

[Pathways]
  NOD-like receptor signaling pathway (hsa04621)

[References]
  Tuladhar S and Kanneganti TD. NLRP12 in innate immunity and inflammation. Mol Aspects Med 76:100887 (2020) doi:10.1016/j.mam.2020.100887
  Tuncer S et al. The multifaceted nature of NLRP12. J Leukoc Biol 96:991-1000 (2014) doi:10.1189/jlb.3RU0514-265RR
